MNXR161276: Phospholipid: diacylglycerol acyltransferase (16:1(9Z)/20:5(5Z,8Z,11Z,14Z,17Z)/18:3(6Z,9Z,12Z))

Reaction: 1,2-Diacyl-sn-glycerol(16:1(9Z)/20:5(5Z,8Z,11Z,14Z,17Z)) (MNXM1091529) + Phosphatidylcholine(14:0/18:3(6Z,9Z,12Z)) (MNXM1093709) = 1-14:0-2-lysophosphatidylcholine (MNXM1091648) + Triacylglycerol (16:1(9Z)/20:5(5Z,8Z,11Z,14Z,17Z)/18:3(6Z,9Z,12Z)) (MNXM1094208)
Not balanced or not checked.

The same reaction in each source database:
- BiGG PLDAGAT_HDE_EPA_GLNA_PC_1_c (Phospholipid: diacylglycerol acyltransferase (16:1(9Z)/20:5(5Z,8Z,11Z,14Z,17Z)/18:3(6Z,9Z,12Z))): 1-14:0-2-lysophosphatidylcholine + Triacylglycerol (16:1(9Z)/20:5(5Z,8Z,11Z,14Z,17Z)/18:3(6Z,9Z,12Z)) = 1,2-Diacyl-sn-glycerol(16:1(9Z)/20:5(5Z,8Z,11Z,14Z,17Z)) + Phosphatidylcholine(14:0/18:3(6Z,9Z,12Z))
